ModelSEED biochemistry: EC 3.6.1 (part 3 of 4)

299 reactions.

NUCLEOSIDE-TRIPHOSPHATASE-RXN.m.maizeexp.TDP_TTP (rxn38205): H2O + TTP => Phosphate + H+ + dTDP. EC 3.6.1.15, 3.6.1.39, 3.6.1.5; dG'0 -6.7 +/- 1.5 kcal/mol (dGPredictor); KEGG R02095; MetaCyc NUCLEOSIDE-TRIPHOSPHATASE-RXN, THYMIDINE-TRIPHOSPHATASE-RXN; BiGG NTP9, THTRIi; Rhea 19013, 19014, 19015, 19016; also called dTTP nucleotidohydrolase; dTTPase; deoxythymidine-5'-triphosphatase; nucleoside-triphosphatase (dTTP); obsolete duplicate of rxn01514, rxn38189, rxn38197, rxn38213, rxn38221, rxn38230, rxn38240
NUCLEOSIDE-TRIPHOSPHATASE-RXN.m.maizeexp.UDP_UTP (rxn38206): H2O + UTP => Phosphate + UDP + H+. EC 3.6.1.15, 3.6.1.39, 3.6.1.5; dG'0 -6.7 +/- 1.5 kcal/mol (dGPredictor); KEGG R00159; MetaCyc NUCLEOSIDE-TRIPHOSPHATASE-RXN, RXN-12196; BiGG NTP7; Rhea 64900, 64901, 64902, 64903; also called UTP phosphohydrolase; nucleoside-triphosphatase (UTP); unspecific diphosphate phosphohydrolase; obsolete duplicate of rxn00120, rxn38190, rxn38198, rxn38214, rxn38222, rxn38231, rxn38241
NUCLEOSIDE-TRIPHOSPHATASE-RXN.n (rxn38207): H2O + Nucleoside-Triphosphates <=> Phosphate + H+ + Nucleoside-Diphosphates. EC 3.6.1.15; MetaCyc NUCLEOSIDE-TRIPHOSPHATASE-RXN; also called nucleoside 5-triphosphatase; nucleoside triphosphate phosphohydrolase; nucleoside-5-triphosphate phosphohydrolase; nucleoside-triphosphatase; obsolete duplicate of rxn20465, rxn38184, rxn38191, rxn38199, rxn38215, rxn38223, rxn38232
NUCLEOSIDE-TRIPHOSPHATASE-RXN.n.maizeexp.CDP_CTP (rxn38208): H2O + CTP => Phosphate + H+ + CDP. EC 3.6.1.15, 3.6.1.5; dG'0 -6.7 +/- 1.5 kcal/mol (dGPredictor); KEGG R00569; MetaCyc NUCLEOSIDE-TRIPHOSPHATASE-RXN, RXN-12195; BiGG NTP5; Rhea 29387, 29388, 29389, 29390; also called CTP diphosphohydrolase; CTP phosphohydrolase; nucleoside-triphosphatase (CTP); unspecific diphosphate phosphohydrolase; obsolete duplicate of rxn00408, rxn22518, rxn38192, rxn38200, rxn38216, rxn38224, rxn38234
NUCLEOSIDE-TRIPHOSPHATASE-RXN.n.maizeexp.DADP_DATP (rxn38209): H2O + dATP => Phosphate + H+ + dADP. EC 3.6.1.15; dG'0 -7.1 +/- 1.5 kcal/mol (dGPredictor); MetaCyc NUCLEOSIDE-TRIPHOSPHATASE-RXN, RXN-14214; BiGG NTP2; Rhea 51908, 51909, 51910, 51911; also called nucleoside 5-triphosphatase; nucleoside triphosphate phosphohydrolase; nucleoside-5-triphosphate phosphohydrolase; nucleoside-triphosphatase; obsolete duplicate of rxn10583, rxn38185, rxn38193, rxn38201, rxn38217, rxn38225, rxn38235
NUCLEOSIDE-TRIPHOSPHATASE-RXN.n.maizeexp.DCDP_DCTP (rxn38210): H2O + dCTP => Phosphate + H+ + dCDP. EC 3.6.1.15; dG'0 -6.7 +/- 1.5 kcal/mol (dGPredictor); MetaCyc NUCLEOSIDE-TRIPHOSPHATASE-RXN, RXN-14216; BiGG NTP6; Rhea 64948, 64949, 64950, 64951; also called nucleoside 5-triphosphatase; nucleoside triphosphate phosphohydrolase; nucleoside-5-triphosphate phosphohydrolase; nucleoside-triphosphatase; obsolete duplicate of rxn10584, rxn38186, rxn38194, rxn38202, rxn38218, rxn38226, rxn38236
NUCLEOSIDE-TRIPHOSPHATASE-RXN.n.maizeexp.DGDP_DGTP (rxn38211): H2O + dGTP => Phosphate + H+ + dGDP. EC 3.6.1.15; dG'0 -6.7 +/- 1.5 kcal/mol (dGPredictor); MetaCyc NUCLEOSIDE-TRIPHOSPHATASE-RXN, RXN-14217; BiGG NTP4; Rhea 64936, 64937, 64938, 64939; also called nucleoside 5-triphosphatase; nucleoside triphosphate phosphohydrolase; nucleoside-5-triphosphate phosphohydrolase; nucleoside-triphosphatase; obsolete duplicate of rxn09516, rxn38187, rxn38195, rxn38203, rxn38219, rxn38227, rxn38237
NUCLEOSIDE-TRIPHOSPHATASE-RXN.n.maizeexp.DUDP_DUTP (rxn38212): H2O + dUTP => Phosphate + H+ + dUDP. EC 3.6.1.15, 3.6.1.39; dG'0 -6.7 +/- 1.5 kcal/mol (dGPredictor); KEGG R02330; MetaCyc NUCLEOSIDE-TRIPHOSPHATASE-RXN, RXN-14219; BiGG NTP8; Rhea 64968, 64969, 64970, 64971; also called dUTP nucleotidohydrolase; nucleoside 5-triphosphatase; nucleoside triphosphate phosphohydrolase; nucleoside-5-triphosphate phosphohydrolase; obsolete duplicate of rxn01677, rxn38188, rxn38196, rxn38204, rxn38220, rxn38228, rxn38238
NUCLEOSIDE-TRIPHOSPHATASE-RXN.n.maizeexp.TDP_TTP (rxn38213): H2O + TTP => Phosphate + H+ + dTDP. EC 3.6.1.15, 3.6.1.39, 3.6.1.5; dG'0 -6.7 +/- 1.5 kcal/mol (dGPredictor); KEGG R02095; MetaCyc NUCLEOSIDE-TRIPHOSPHATASE-RXN, THYMIDINE-TRIPHOSPHATASE-RXN; BiGG NTP9, THTRIi; Rhea 19013, 19014, 19015, 19016; also called dTTP nucleotidohydrolase; dTTPase; deoxythymidine-5'-triphosphatase; nucleoside-triphosphatase (dTTP); obsolete duplicate of rxn01514, rxn38189, rxn38197, rxn38205, rxn38221, rxn38230, rxn38240
NUCLEOSIDE-TRIPHOSPHATASE-RXN.n.maizeexp.UDP_UTP (rxn38214): H2O + UTP => Phosphate + UDP + H+. EC 3.6.1.15, 3.6.1.39, 3.6.1.5; dG'0 -6.7 +/- 1.5 kcal/mol (dGPredictor); KEGG R00159; MetaCyc NUCLEOSIDE-TRIPHOSPHATASE-RXN, RXN-12196; BiGG NTP7; Rhea 64900, 64901, 64902, 64903; also called UTP phosphohydrolase; nucleoside-triphosphatase (UTP); unspecific diphosphate phosphohydrolase; obsolete duplicate of rxn00120, rxn38190, rxn38198, rxn38206, rxn38222, rxn38231, rxn38241
NUCLEOSIDE-TRIPHOSPHATASE-RXN.r (rxn38215): H2O + Nucleoside-Triphosphates <=> Phosphate + H+ + Nucleoside-Diphosphates. EC 3.6.1.15; MetaCyc NUCLEOSIDE-TRIPHOSPHATASE-RXN; also called nucleoside 5-triphosphatase; nucleoside triphosphate phosphohydrolase; nucleoside-5-triphosphate phosphohydrolase; nucleoside-triphosphatase; obsolete duplicate of rxn20465, rxn38184, rxn38191, rxn38199, rxn38207, rxn38223, rxn38232
NUCLEOSIDE-TRIPHOSPHATASE-RXN.r.maizeexp.CDP_CTP (rxn38216): H2O + CTP => Phosphate + H+ + CDP. EC 3.6.1.15, 3.6.1.5; dG'0 -6.7 +/- 1.5 kcal/mol (dGPredictor); KEGG R00569; MetaCyc NUCLEOSIDE-TRIPHOSPHATASE-RXN, RXN-12195; BiGG NTP5; Rhea 29387, 29388, 29389, 29390; also called CTP diphosphohydrolase; CTP phosphohydrolase; nucleoside-triphosphatase (CTP); unspecific diphosphate phosphohydrolase; obsolete duplicate of rxn00408, rxn22518, rxn38192, rxn38200, rxn38208, rxn38224, rxn38234
NUCLEOSIDE-TRIPHOSPHATASE-RXN.r.maizeexp.DADP_DATP (rxn38217): H2O + dATP => Phosphate + H+ + dADP. EC 3.6.1.15; dG'0 -7.1 +/- 1.5 kcal/mol (dGPredictor); MetaCyc NUCLEOSIDE-TRIPHOSPHATASE-RXN, RXN-14214; BiGG NTP2; Rhea 51908, 51909, 51910, 51911; also called nucleoside 5-triphosphatase; nucleoside triphosphate phosphohydrolase; nucleoside-5-triphosphate phosphohydrolase; nucleoside-triphosphatase; obsolete duplicate of rxn10583, rxn38185, rxn38193, rxn38201, rxn38209, rxn38225, rxn38235
NUCLEOSIDE-TRIPHOSPHATASE-RXN.r.maizeexp.DCDP_DCTP (rxn38218): H2O + dCTP => Phosphate + H+ + dCDP. EC 3.6.1.15; dG'0 -6.7 +/- 1.5 kcal/mol (dGPredictor); MetaCyc NUCLEOSIDE-TRIPHOSPHATASE-RXN, RXN-14216; BiGG NTP6; Rhea 64948, 64949, 64950, 64951; also called nucleoside 5-triphosphatase; nucleoside triphosphate phosphohydrolase; nucleoside-5-triphosphate phosphohydrolase; nucleoside-triphosphatase; obsolete duplicate of rxn10584, rxn38186, rxn38194, rxn38202, rxn38210, rxn38226, rxn38236
NUCLEOSIDE-TRIPHOSPHATASE-RXN.r.maizeexp.DGDP_DGTP (rxn38219): H2O + dGTP => Phosphate + H+ + dGDP. EC 3.6.1.15; dG'0 -6.7 +/- 1.5 kcal/mol (dGPredictor); MetaCyc NUCLEOSIDE-TRIPHOSPHATASE-RXN, RXN-14217; BiGG NTP4; Rhea 64936, 64937, 64938, 64939; also called nucleoside 5-triphosphatase; nucleoside triphosphate phosphohydrolase; nucleoside-5-triphosphate phosphohydrolase; nucleoside-triphosphatase; obsolete duplicate of rxn09516, rxn38187, rxn38195, rxn38203, rxn38211, rxn38227, rxn38237
NUCLEOSIDE-TRIPHOSPHATASE-RXN.r.maizeexp.DUDP_DUTP (rxn38220): H2O + dUTP => Phosphate + H+ + dUDP. EC 3.6.1.15, 3.6.1.39; dG'0 -6.7 +/- 1.5 kcal/mol (dGPredictor); KEGG R02330; MetaCyc NUCLEOSIDE-TRIPHOSPHATASE-RXN, RXN-14219; BiGG NTP8; Rhea 64968, 64969, 64970, 64971; also called dUTP nucleotidohydrolase; nucleoside 5-triphosphatase; nucleoside triphosphate phosphohydrolase; nucleoside-5-triphosphate phosphohydrolase; obsolete duplicate of rxn01677, rxn38188, rxn38196, rxn38204, rxn38212, rxn38228, rxn38238
NUCLEOSIDE-TRIPHOSPHATASE-RXN.r.maizeexp.TDP_TTP (rxn38221): H2O + TTP => Phosphate + H+ + dTDP. EC 3.6.1.15, 3.6.1.39, 3.6.1.5; dG'0 -6.7 +/- 1.5 kcal/mol (dGPredictor); KEGG R02095; MetaCyc NUCLEOSIDE-TRIPHOSPHATASE-RXN, THYMIDINE-TRIPHOSPHATASE-RXN; BiGG NTP9, THTRIi; Rhea 19013, 19014, 19015, 19016; also called dTTP nucleotidohydrolase; dTTPase; deoxythymidine-5'-triphosphatase; nucleoside-triphosphatase (dTTP); obsolete duplicate of rxn01514, rxn38189, rxn38197, rxn38205, rxn38213, rxn38230, rxn38240
NUCLEOSIDE-TRIPHOSPHATASE-RXN.r.maizeexp.UDP_UTP (rxn38222): H2O + UTP => Phosphate + UDP + H+. EC 3.6.1.15, 3.6.1.39, 3.6.1.5; dG'0 -6.7 +/- 1.5 kcal/mol (dGPredictor); KEGG R00159; MetaCyc NUCLEOSIDE-TRIPHOSPHATASE-RXN, RXN-12196; BiGG NTP7; Rhea 64900, 64901, 64902, 64903; also called UTP phosphohydrolase; nucleoside-triphosphatase (UTP); unspecific diphosphate phosphohydrolase; obsolete duplicate of rxn00120, rxn38190, rxn38198, rxn38206, rxn38214, rxn38231, rxn38241
NUCLEOSIDE-TRIPHOSPHATASE-RXN.w (rxn38223): H2O + Nucleoside-Triphosphates <=> Phosphate + H+ + Nucleoside-Diphosphates. EC 3.6.1.15; MetaCyc NUCLEOSIDE-TRIPHOSPHATASE-RXN; also called nucleoside 5-triphosphatase; nucleoside triphosphate phosphohydrolase; nucleoside-5-triphosphate phosphohydrolase; nucleoside-triphosphatase; obsolete duplicate of rxn20465, rxn38184, rxn38191, rxn38199, rxn38207, rxn38215, rxn38232
NUCLEOSIDE-TRIPHOSPHATASE-RXN.w.maizeexp.CDP_CTP (rxn38224): H2O + CTP => Phosphate + H+ + CDP. EC 3.6.1.15, 3.6.1.5; dG'0 -6.7 +/- 1.5 kcal/mol (dGPredictor); KEGG R00569; MetaCyc NUCLEOSIDE-TRIPHOSPHATASE-RXN, RXN-12195; BiGG NTP5; Rhea 29387, 29388, 29389, 29390; also called CTP diphosphohydrolase; CTP phosphohydrolase; nucleoside-triphosphatase (CTP); unspecific diphosphate phosphohydrolase; obsolete duplicate of rxn00408, rxn22518, rxn38192, rxn38200, rxn38208, rxn38216, rxn38234
NUCLEOSIDE-TRIPHOSPHATASE-RXN.w.maizeexp.DADP_DATP (rxn38225): H2O + dATP => Phosphate + H+ + dADP. EC 3.6.1.15; dG'0 -7.1 +/- 1.5 kcal/mol (dGPredictor); MetaCyc NUCLEOSIDE-TRIPHOSPHATASE-RXN, RXN-14214; BiGG NTP2; Rhea 51908, 51909, 51910, 51911; also called nucleoside 5-triphosphatase; nucleoside triphosphate phosphohydrolase; nucleoside-5-triphosphate phosphohydrolase; nucleoside-triphosphatase; obsolete duplicate of rxn10583, rxn38185, rxn38193, rxn38201, rxn38209, rxn38217, rxn38235
NUCLEOSIDE-TRIPHOSPHATASE-RXN.w.maizeexp.DCDP_DCTP (rxn38226): H2O + dCTP => Phosphate + H+ + dCDP. EC 3.6.1.15; dG'0 -6.7 +/- 1.5 kcal/mol (dGPredictor); MetaCyc NUCLEOSIDE-TRIPHOSPHATASE-RXN, RXN-14216; BiGG NTP6; Rhea 64948, 64949, 64950, 64951; also called nucleoside 5-triphosphatase; nucleoside triphosphate phosphohydrolase; nucleoside-5-triphosphate phosphohydrolase; nucleoside-triphosphatase; obsolete duplicate of rxn10584, rxn38186, rxn38194, rxn38202, rxn38210, rxn38218, rxn38236
NUCLEOSIDE-TRIPHOSPHATASE-RXN.w.maizeexp.DGDP_DGTP (rxn38227): H2O + dGTP => Phosphate + H+ + dGDP. EC 3.6.1.15; dG'0 -6.7 +/- 1.5 kcal/mol (dGPredictor); MetaCyc NUCLEOSIDE-TRIPHOSPHATASE-RXN, RXN-14217; BiGG NTP4; Rhea 64936, 64937, 64938, 64939; also called nucleoside 5-triphosphatase; nucleoside triphosphate phosphohydrolase; nucleoside-5-triphosphate phosphohydrolase; nucleoside-triphosphatase; obsolete duplicate of rxn09516, rxn38187, rxn38195, rxn38203, rxn38211, rxn38219, rxn38237
NUCLEOSIDE-TRIPHOSPHATASE-RXN.w.maizeexp.DUDP_DUTP (rxn38228): H2O + dUTP => Phosphate + H+ + dUDP. EC 3.6.1.15, 3.6.1.39; dG'0 -6.7 +/- 1.5 kcal/mol (dGPredictor); KEGG R02330; MetaCyc NUCLEOSIDE-TRIPHOSPHATASE-RXN, RXN-14219; BiGG NTP8; Rhea 64968, 64969, 64970, 64971; also called dUTP nucleotidohydrolase; nucleoside 5-triphosphatase; nucleoside triphosphate phosphohydrolase; nucleoside-5-triphosphate phosphohydrolase; obsolete duplicate of rxn01677, rxn38188, rxn38196, rxn38204, rxn38212, rxn38220, rxn38238
NUCLEOSIDE-TRIPHOSPHATASE-RXN.w.maizeexp.GDP_GTP (rxn38229): H2O + GTP => Phosphate + GDP + H+. EC 3.6.1.15, 3.6.1.5, 3.6.5.1, 3.6.5.2, 3.6.5.3, 3.6.5.4, 3.6.5.5, 3.6.5.6; dG'0 -6.7 +/- 1.5 kcal/mol (dGPredictor); KEGG R00335; MetaCyc 3.6.5.1-RXN, 3.6.5.2-RXN, 3.6.5.3-RXN, 3.6.5.4-RXN, 3.6.5.5-RXN, 3.6.5.6-RXN; BiGG NTP3, NTP3pp; Rhea 19669, 19670, 19671, 19672; also called GTP phosphohydrolase; GTP phosphohydrolase (cell-regulating); GTP phosphohydrolase (signalling); GTP phosphohydrolase (vesicle-releasing); obsolete duplicate of rxn00241, rxn18911, rxn27617, rxn32003, rxn32004, rxn32006, rxn37993, rxn37994, rxn38239
NUCLEOSIDE-TRIPHOSPHATASE-RXN.w.maizeexp.TDP_TTP (rxn38230): H2O + TTP => Phosphate + H+ + dTDP. EC 3.6.1.15, 3.6.1.39, 3.6.1.5; dG'0 -6.7 +/- 1.5 kcal/mol (dGPredictor); KEGG R02095; MetaCyc NUCLEOSIDE-TRIPHOSPHATASE-RXN, THYMIDINE-TRIPHOSPHATASE-RXN; BiGG NTP9, THTRIi; Rhea 19013, 19014, 19015, 19016; also called dTTP nucleotidohydrolase; dTTPase; deoxythymidine-5'-triphosphatase; nucleoside-triphosphatase (dTTP); obsolete duplicate of rxn01514, rxn38189, rxn38197, rxn38205, rxn38213, rxn38221, rxn38240
NUCLEOSIDE-TRIPHOSPHATASE-RXN.w.maizeexp.UDP_UTP (rxn38231): H2O + UTP => Phosphate + UDP + H+. EC 3.6.1.15, 3.6.1.39, 3.6.1.5; dG'0 -6.7 +/- 1.5 kcal/mol (dGPredictor); KEGG R00159; MetaCyc NUCLEOSIDE-TRIPHOSPHATASE-RXN, RXN-12196; BiGG NTP7; Rhea 64900, 64901, 64902, 64903; also called UTP phosphohydrolase; nucleoside-triphosphatase (UTP); unspecific diphosphate phosphohydrolase; obsolete duplicate of rxn00120, rxn38190, rxn38198, rxn38206, rxn38214, rxn38222, rxn38241
NUCLEOSIDE-TRIPHOSPHATASE-RXN.x (rxn38232): H2O + Nucleoside-Triphosphates <=> Phosphate + H+ + Nucleoside-Diphosphates. EC 3.6.1.15; MetaCyc NUCLEOSIDE-TRIPHOSPHATASE-RXN; also called nucleoside 5-triphosphatase; nucleoside triphosphate phosphohydrolase; nucleoside-5-triphosphate phosphohydrolase; nucleoside-triphosphatase; obsolete duplicate of rxn20465, rxn38184, rxn38191, rxn38199, rxn38207, rxn38215, rxn38223
NUCLEOSIDE-TRIPHOSPHATASE-RXN.x.maizeexp.ADP_ATP (rxn38233): H2O + ATP => ADP + Phosphate + H+. EC 3.6.1.15, 3.6.1.3, 3.6.1.5, 3.6.1.8, 3.6.3.1, 3.6.3.10, 3.6.3.11, 3.6.3.12, 3.6.3.14, 3.6.3.15, 3.6.3.16, 3.6.3.17, 3.6.3.18, 3.6.3.19, 3.6.3.2, 3.6.3.20, 3.6.3.21, 3.6.3.22, 3.6.3.23, 3.6.3.24, 3.6.3.25, 3.6.3.26, 3.6.3.27, 3.6.3.28, 3.6.3.29, 3.6.3.3, 3.6.3.30, 3.6.3.31, 3.6.3.32, 3.6.3.33, 3.6.3.34, 3.6.3.35, 3.6.3.36, 3.6.3.37, 3.6.3.38, 3.6.3.39, 3.6.3.4, 3.6.3.40, 3.6.3.41, 3.6.3.42, 3.6.3.43, 3.6.3.44, 3.6.3.46, 3.6.3.47, 3.6.3.48, 3.6.3.49, 3.6.3.5, 3.6.3.50, 3.6.3.51, 3.6.3.52, 3.6.3.53, 3.6.3.54, 3.6.3.55, 3.6.3.6, 3.6.3.7, 3.6.3.8, 3.6.3.9, 3.6.4.1, 3.6.4.10, 3.6.4.11, 3.6.4.12, 3.6.4.13, 3.6.4.2, 3.6.4.3, 3.6.4.4, 3.6.4.5, 3.6.4.6, 3.6.4.7, 3.6.4.8, 3.6.4.9, 5.6.1.c, 5.6.1.d, 5.6.1.f, 5.6.1.g, 7.3.2.a, 7.3.2.f, 7.5.2.h, 7.5.2.j, 7.5.2.l, 7.6.2.c, 7.6.2.f; dG'0 -6.2 +/- 0.0 kcal/mol (openTECR); KEGG R00086, R10531; MetaCyc 3.6.3.11-RXN, 3.6.4.1-RXN, 3.6.4.11-RXN, 3.6.4.2-RXN, 3.6.4.3-RXN, 3.6.4.4-RXN; BiGG ATPM, ATPOBJ, FATP, NTP1, U214; Rhea 13065, 13066, 13067, 13068; also called ATP maintanence; ATP maintenance requirement; ATP maintenance requirment; ATP phosphohydrolase; obsolete duplicate of rxn00062, rxn11300, rxn27586, rxn27587, rxn27588, rxn27616, rxn38021, rxn38022, rxn38023
NUCLEOSIDE-TRIPHOSPHATASE-RXN.x.maizeexp.CDP_CTP (rxn38234): H2O + CTP => Phosphate + H+ + CDP. EC 3.6.1.15, 3.6.1.5; dG'0 -6.7 +/- 1.5 kcal/mol (dGPredictor); KEGG R00569; MetaCyc NUCLEOSIDE-TRIPHOSPHATASE-RXN, RXN-12195; BiGG NTP5; Rhea 29387, 29388, 29389, 29390; also called CTP diphosphohydrolase; CTP phosphohydrolase; nucleoside-triphosphatase (CTP); unspecific diphosphate phosphohydrolase; obsolete duplicate of rxn00408, rxn22518, rxn38192, rxn38200, rxn38208, rxn38216, rxn38224
NUCLEOSIDE-TRIPHOSPHATASE-RXN.x.maizeexp.DADP_DATP (rxn38235): H2O + dATP => Phosphate + H+ + dADP. EC 3.6.1.15; dG'0 -7.1 +/- 1.5 kcal/mol (dGPredictor); MetaCyc NUCLEOSIDE-TRIPHOSPHATASE-RXN, RXN-14214; BiGG NTP2; Rhea 51908, 51909, 51910, 51911; also called nucleoside 5-triphosphatase; nucleoside triphosphate phosphohydrolase; nucleoside-5-triphosphate phosphohydrolase; nucleoside-triphosphatase; obsolete duplicate of rxn10583, rxn38185, rxn38193, rxn38201, rxn38209, rxn38217, rxn38225
NUCLEOSIDE-TRIPHOSPHATASE-RXN.x.maizeexp.DCDP_DCTP (rxn38236): H2O + dCTP => Phosphate + H+ + dCDP. EC 3.6.1.15; dG'0 -6.7 +/- 1.5 kcal/mol (dGPredictor); MetaCyc NUCLEOSIDE-TRIPHOSPHATASE-RXN, RXN-14216; BiGG NTP6; Rhea 64948, 64949, 64950, 64951; also called nucleoside 5-triphosphatase; nucleoside triphosphate phosphohydrolase; nucleoside-5-triphosphate phosphohydrolase; nucleoside-triphosphatase; obsolete duplicate of rxn10584, rxn38186, rxn38194, rxn38202, rxn38210, rxn38218, rxn38226
NUCLEOSIDE-TRIPHOSPHATASE-RXN.x.maizeexp.DGDP_DGTP (rxn38237): H2O + dGTP => Phosphate + H+ + dGDP. EC 3.6.1.15; dG'0 -6.7 +/- 1.5 kcal/mol (dGPredictor); MetaCyc NUCLEOSIDE-TRIPHOSPHATASE-RXN, RXN-14217; BiGG NTP4; Rhea 64936, 64937, 64938, 64939; also called nucleoside 5-triphosphatase; nucleoside triphosphate phosphohydrolase; nucleoside-5-triphosphate phosphohydrolase; nucleoside-triphosphatase; obsolete duplicate of rxn09516, rxn38187, rxn38195, rxn38203, rxn38211, rxn38219, rxn38227
NUCLEOSIDE-TRIPHOSPHATASE-RXN.x.maizeexp.DUDP_DUTP (rxn38238): H2O + dUTP => Phosphate + H+ + dUDP. EC 3.6.1.15, 3.6.1.39; dG'0 -6.7 +/- 1.5 kcal/mol (dGPredictor); KEGG R02330; MetaCyc NUCLEOSIDE-TRIPHOSPHATASE-RXN, RXN-14219; BiGG NTP8; Rhea 64968, 64969, 64970, 64971; also called dUTP nucleotidohydrolase; nucleoside 5-triphosphatase; nucleoside triphosphate phosphohydrolase; nucleoside-5-triphosphate phosphohydrolase; obsolete duplicate of rxn01677, rxn38188, rxn38196, rxn38204, rxn38212, rxn38220, rxn38228
NUCLEOSIDE-TRIPHOSPHATASE-RXN.x.maizeexp.GDP_GTP (rxn38239): H2O + GTP => Phosphate + GDP + H+. EC 3.6.1.15, 3.6.1.5, 3.6.5.1, 3.6.5.2, 3.6.5.3, 3.6.5.4, 3.6.5.5, 3.6.5.6; dG'0 -6.7 +/- 1.5 kcal/mol (dGPredictor); KEGG R00335; MetaCyc 3.6.5.1-RXN, 3.6.5.2-RXN, 3.6.5.3-RXN, 3.6.5.4-RXN, 3.6.5.5-RXN, 3.6.5.6-RXN; BiGG NTP3, NTP3pp; Rhea 19669, 19670, 19671, 19672; also called GTP phosphohydrolase; GTP phosphohydrolase (cell-regulating); GTP phosphohydrolase (signalling); GTP phosphohydrolase (vesicle-releasing); obsolete duplicate of rxn00241, rxn18911, rxn27617, rxn32003, rxn32004, rxn32006, rxn37993, rxn37994, rxn38229
NUCLEOSIDE-TRIPHOSPHATASE-RXN.x.maizeexp.TDP_TTP (rxn38240): H2O + TTP => Phosphate + H+ + dTDP. EC 3.6.1.15, 3.6.1.39, 3.6.1.5; dG'0 -6.7 +/- 1.5 kcal/mol (dGPredictor); KEGG R02095; MetaCyc NUCLEOSIDE-TRIPHOSPHATASE-RXN, THYMIDINE-TRIPHOSPHATASE-RXN; BiGG NTP9, THTRIi; Rhea 19013, 19014, 19015, 19016; also called dTTP nucleotidohydrolase; dTTPase; deoxythymidine-5'-triphosphatase; nucleoside-triphosphatase (dTTP); obsolete duplicate of rxn01514, rxn38189, rxn38197, rxn38205, rxn38213, rxn38221, rxn38230
NUCLEOSIDE-TRIPHOSPHATASE-RXN.x.maizeexp.UDP_UTP (rxn38241): H2O + UTP => Phosphate + UDP + H+. EC 3.6.1.15, 3.6.1.39, 3.6.1.5; dG'0 -6.7 +/- 1.5 kcal/mol (dGPredictor); KEGG R00159; MetaCyc NUCLEOSIDE-TRIPHOSPHATASE-RXN, RXN-12196; BiGG NTP7; Rhea 64900, 64901, 64902, 64903; also called UTP phosphohydrolase; nucleoside-triphosphatase (UTP); unspecific diphosphate phosphohydrolase; obsolete duplicate of rxn00120, rxn38190, rxn38198, rxn38206, rxn38214, rxn38222, rxn38231
NTPase (rxn38902): ADP + Phosphate + H+ => H2O + dGTP. EC 3.6.1.15; also called Nucleoside 5-triphosphatase; Nucleoside triphosphate hydrolase; Nucleoside triphosphate phosphohydrolase; Nucleoside-5-triphosphate phosphohydrolase
NTPase (rxn38903): H2O + ATP => Phosphate + H+ + dGDP. EC 3.6.1.15; also called Nucleoside 5-triphosphatase; Nucleoside triphosphate hydrolase; Nucleoside triphosphate phosphohydrolase; Nucleoside-5-triphosphate phosphohydrolase
CDPglycerol phosphoglycerohydrolase (rxn00620): H2O + CDPglycerol => CMP + 2 H+ + Glycerol-3-phosphate. EC 3.6.1.16; dG'0 -9.9 +/- 0.6 kcal/mol (eQuilibrator); KEGG R00855; MetaCyc CDP-GLYCEROL-PYROPHOSPHATASE-RXN; Rhea 21692, 21693, 21694, 21695; also called CDP-glycerol diphosphatase; CDP-glycerol phosphoglycerohydrolase; CDP-glycerol pyrophosphatase; cytidine diphosphoglycerol pyrophosphatase
P1,P4-bis(5'-adenosyl)-tetraphosphate adenylohydrolase (rxn00133): H2O + AppppA => ATP + AMP + 2 H+. EC 3.6.1.17, 3.6.1.61; dG'0 -8.3 +/- 1.8 kcal/mol (dGPredictor); KEGG R00184; MetaCyc RXN-12820; Rhea 32039, 32040, 32041, 32042; also called P1,P4-Bis(5'-adenosyl) tetraphosphate nucleotidohydrolase; diadenosine hexaphosphate hydrolase (ATP-forming)
P1,P4-bis(5'-uridyl)-tetraphosphate uridylohydrolase (rxn00714): H2O + UppppU => UTP + 2 H+ + UMP. EC 3.6.1.17; KEGG R00969
P1,P4-bis(5'-guanosyl)-tetraphosphate guanylylhydrolase (rxn00918): H2O + GppppG => GTP + 2 H+ + GMP. EC 3.6.1.17; KEGG R01232; MetaCyc 3.6.1.17-RXN; Rhea 22484, 22485, 22486, 22487; also called 1-P,4-P-bis(5'-nucleosyl)-tetraphosphate nucleotidohydrolase; Bis(5'-nucleosyl)-tetraphosphatase (asymmetrical); P1,P4-bis(5'-nucleosyl)-tetraphosphate nucleotidohydrolase; bis(5'-adenosyl)-tetraphosphatase
P1,P4-Bis(5'-nucleosyl)-tetraphosphate nucleotidohydrolase (rxn02020): H2O + XppppX => 2 H+ + XMP + XTP. EC 3.6.1.17; KEGG R02805
Bis(5'-nucleosyl)-tetraphosphatase (asymmetrical) (rxn32321): H2O + GppppG => GTP + 2 H+ + GMP. EC 3.6.1.17; KEGG R01232; MetaCyc 3.6.1.17-RXN; Rhea 22484, 22485, 22486, 22487; also called 1-P,4-P-bis(5'-nucleosyl)-tetraphosphate nucleotidohydrolase; P1,P4-bis(5'-guanosyl)-tetraphosphate guanylylhydrolase; P1,P4-bis(5'-nucleosyl)-tetraphosphate nucleotidohydrolase; bis(5'-adenosyl)-tetraphosphatase; obsolete duplicate of rxn00918, rxn32324
Bis(5'-nucleosyl)-tetraphosphatase (asymmetrical) (rxn32324): H2O + GppppG => GTP + 2 H+ + GMP. EC 3.6.1.17; KEGG R01232; MetaCyc 3.6.1.17-RXN; Rhea 22484, 22485, 22486, 22487; also called 1-P,4-P-bis(5'-nucleosyl)-tetraphosphate nucleotidohydrolase; P1,P4-bis(5'-guanosyl)-tetraphosphate guanylylhydrolase; P1,P4-bis(5'-nucleosyl)-tetraphosphate nucleotidohydrolase; bis(5'-adenosyl)-tetraphosphatase; obsolete duplicate of rxn00918, rxn32321
FAD nucleotidohydrolase (rxn00121): H2O + FAD => AMP + FMN + 2 H+. EC 3.6.1.18, 3.6.1.9; KEGG R00160; MetaCyc FAD-PYROPHOSPHATASE-RXN; Rhea 13889, 13890, 13891, 13892; also called FAD diphosphatase; FAD pyrophosphatase; flavin adenine dinucleotide pyrophosphatase; flavine adenine dinucleotide pyrophosphatase
FAD pyrophosphatase (rxn33436): H2O + FAD => AMP + FMN + 2 H+. EC 3.6.1.18, 3.6.1.9; KEGG R00160; MetaCyc FAD-PYROPHOSPHATASE-RXN; Rhea 13889, 13890, 13891, 13892; also called FAD diphosphatase; FAD nucleotidohydrolase; flavin adenine dinucleotide pyrophosphatase; flavine adenine dinucleotide pyrophosphatase; obsolete duplicate of rxn00121
GTP diphosphohydrolase (diphosphate-forming) (rxn00301): H2O + GTP => PPi + H+ + GMP. EC 3.6.1.19, 3.6.1.8; dG'0 -8.0 +/- 0.5 kcal/mol (eQuilibrator); KEGG R00426; MetaCyc 3.6.1.19-RXN, RXN-14140; BiGG NTPP2; Rhea 29391, 29392, 29393, 29394; also called GTP diphosphohydrolase (diphosphate-forming);; Guanosine 5'-triphosphate pyrophosphohydrolase; Nucleoside triphosphate pyrophosphorylase (gtp); gtp pyrophosphorylase
Uridine triphosphate pyrophosphohydrolase (rxn00463): H2O + UTP => PPi + H+ + UMP. EC 3.6.1.19, 3.6.1.8; dG'0 -9.5 +/- 1.6 kcal/mol (dGPredictor); KEGG R00662; MetaCyc 3.6.1.19-RXN, RXN-14139; BiGG NTPP8; Rhea 29395, 29396, 29397, 29398; also called Nucleoside triphosphate pyrophosphorylase (utp); nucleoside-triphosphate diphosphatase; nucleoside-triphosphate diphosphohydrolase; nucleoside-triphosphate pyrophosphatase
dUTP nucleotidohydrolase (rxn01519): H2O + dUTP => PPi + H+ + dUMP. EC 3.6.1.19, 3.6.1.23; dG'0 -9.5 +/- 1.6 kcal/mol (dGPredictor); KEGG R02100; MetaCyc 3.6.1.19-RXN, DUTP-PYROP-RXN; BiGG DUT1, DUTPDP; Rhea 10248, 10249, 10250, 10251; also called Deoxyuridine-triphosphatase; Desoxyuridine 5'-triphosphatase; Desoxyuridine 5'-triphosphate nucleotidohydrolase; dUTP diphosphatase
nucleoside-triphosphate diphosphohydrolase (rxn06015): H2O + NTP <=> PPi + Nucleotide. EC 3.6.1.19; KEGG R01532; also called Nucleoside-triphosphate pyrophosphohydrolase; not balanced as written (CPDFORMERROR)
inosine triphosphate pyrophosphatase (rxn11771): H2O + 6-Thioinosine-5'-triphosphate <=> PPi + 2 H+ + 6-Thioinosine 5'-monophosphate. EC 3.6.1.19; KEGG R08243
nucleoside-triphosphate pyrophosphatase (rxn18183): H2O + Nucleoside-Triphosphates <=> PPi + 2 H+ + Nucleoside-Monophosphates. EC 3.6.1.19; MetaCyc 3.6.1.19-RXN, NUCLEOTIDE-PYROPHOSPHATASE-RXN; also called nucleoside-triphosphate diphosphatase; nucleoside-triphosphate diphosphohydrolase
dUTP diphosphatase (rxn27844): H2O + dUTP => PPi + H+ + dUMP. EC 3.6.1.19, 3.6.1.23; dG'0 -9.5 +/- 1.6 kcal/mol (dGPredictor); KEGG R02100; MetaCyc 3.6.1.19-RXN, DUTP-PYROP-RXN; BiGG DUT1, DUTPDP; Rhea 10248, 10249, 10250, 10251; also called Deoxyuridine-triphosphatase; Desoxyuridine 5'-triphosphatase; Desoxyuridine 5'-triphosphate nucleotidohydrolase; dUTP nucleotidohydrolase; obsolete duplicate of rxn01519, rxn32248, rxn32257
dUTP pyrophosphatase (rxn32248): H2O + dUTP => PPi + H+ + dUMP. EC 3.6.1.19, 3.6.1.23; dG'0 -9.5 +/- 1.6 kcal/mol (dGPredictor); KEGG R02100; MetaCyc 3.6.1.19-RXN, DUTP-PYROP-RXN; BiGG DUT1, DUTPDP; Rhea 10248, 10249, 10250, 10251; also called Deoxyuridine-triphosphatase; Desoxyuridine 5'-triphosphatase; Desoxyuridine 5'-triphosphate nucleotidohydrolase; dUTP diphosphatase; obsolete duplicate of rxn01519, rxn27844, rxn32257
dUTP pyrophosphatase (rxn32257): H2O + dUTP => PPi + H+ + dUMP. EC 3.6.1.19, 3.6.1.23; dG'0 -9.5 +/- 1.6 kcal/mol (dGPredictor); KEGG R02100; MetaCyc 3.6.1.19-RXN, DUTP-PYROP-RXN; BiGG DUT1, DUTPDP; Rhea 10248, 10249, 10250, 10251; also called Deoxyuridine-triphosphatase; Desoxyuridine 5'-triphosphatase; Desoxyuridine 5'-triphosphate nucleotidohydrolase; dUTP diphosphatase; obsolete duplicate of rxn01519, rxn27844, rxn32248
GTP diphosphohydrolase (diphosphate-forming); (rxn33568): H2O + GTP => PPi + H+ + GMP. EC 3.6.1.19, 3.6.1.8; dG'0 -8.0 +/- 0.5 kcal/mol (eQuilibrator); KEGG R00426; MetaCyc 3.6.1.19-RXN, RXN-14140; BiGG NTPP2; Rhea 29391, 29392, 29393, 29394; also called GTP diphosphohydrolase (diphosphate-forming); Guanosine 5'-triphosphate pyrophosphohydrolase; Nucleoside triphosphate pyrophosphorylase (gtp); gtp pyrophosphorylase; obsolete duplicate of rxn00301
Nucleoside-triphosphate diphosphatase (rxn38853): PPi + AMP + H+ => H2O + dGTP. EC 3.6.1.19; also called NTP diphosphatase; NTP pyrophosphatase; NTP pyrophosphohydrolase; Nucleoside-triphosphate pyrophosphatase
Nucleoside-triphosphate diphosphatase (rxn38854): H2O + ATP => PPi + 2 H+ + cGMP. EC 3.6.1.19; also called NTP diphosphatase; NTP pyrophosphatase; NTP pyrophosphohydrolase; Nucleoside-triphosphate pyrophosphatase; not balanced as written (CI:2)
Nucleoside-triphosphate diphosphatase (rxn38855): H2O + ATP => PPi + H+ + dGMP. EC 3.6.1.19; also called NTP diphosphatase; NTP pyrophosphatase; NTP pyrophosphohydrolase; Nucleoside-triphosphate pyrophosphatase
Nucleoside-triphosphate diphosphatase (rxn38856): H2O + dATP <=> PPi + 2 H+ + cAMP. EC 3.6.1.19; also called NTP diphosphatase; NTP pyrophosphatase; NTP pyrophosphohydrolase; Nucleoside-triphosphate pyrophosphatase; not balanced as written (CI:2)
Nucleoside-triphosphate diphosphatase (rxn38857): H2O + dGTP => PPi + 2 H+ + cGMP. EC 3.6.1.19; also called NTP diphosphatase; NTP pyrophosphatase; NTP pyrophosphohydrolase; Nucleoside-triphosphate pyrophosphatase; not balanced as written (CI:2)
5'-acetylphosphoadenosine acetylhydrolase (rxn00232): H2O + Acetyl adenylate => AMP + Acetate + 2 H+. EC 3.6.1.20; KEGG R00322; also called 5'-Acetylphosphoadenosine acylhydrolase